MNXR120640: o-aminophenol oxidase

Reaction: 2 actinocin + 6 H2O = 4 3-hydroxy-4-methylanthranilate + 3 O2
Mass and charge balanced.
Compounds:
- actinocin (MNXM166878; metacycM:CPD-18447), C16H10N2O6, charge -2, SMILES CC1=CC=C(C(=O)[O-])C2=C1OC1=C(C)C(=O)C(N)=C(C(=O)[O-])C1=N2
- H2O (WATER; mnx:WATER), H2O, charge 0, SMILES [H]O[H]
- 3-hydroxy-4-methylanthranilate (MNXM4334; chebi:36558), C8H8NO3, charge -1, SMILES CC1=C(O)C(N)=C(C(=O)[O-])C=C1
- O2 (MNXM735438; chebi:15379), O2, charge 0, SMILES O=O
EC numbers: 1.10.3.4 (o-aminophenol oxidase)

The same reaction in each source database:
- MetaCyc RXN-17077: 4 3-hydroxy-4-methylanthranilate + 3 dioxygen => 2 actinocin + 6 H2O
- ModelSEED rxn43910: 3 O2 + 4 3-Hydroxy-4-methylanthranilate = 6 H2O + 2 2-amino-4,6-dimethyl-3-oxo-3H-phenoxazine-1,9-dicarboxylate
